FAM111B enhances glycolysis and promotes metastasis of prostate cancer by upregulating LDHA
FAM111B enhances glycolysis and promotes metastasis of prostate cancer by upregulating LDHA. Qingliu He, et al. Neoplasia. 2025 Nov;69(NA). PMC12495446, F7

Schematic representation of the mechanism by which the FAM111B protein binds to and hydrolyzes P27 protein and then inhibits its expression, which activates the Cyclin-CDKs/RB/E2F1/LDHA signaling pathway, thereby enhancing glycolysis and promoting the migration of PCa cells

Automatic matches of the figure's words to Homo sapiens gene names (unchecked): E2F1, FAM111B, CDK4, CDK6, LDHA, CDK2
